Inhibition, 4-hydroxyphenyl-pyruvate dioxygenase (HPPD) enzyme
Key event 766, AOP-Wiki

Level of organisation: Molecular
Component: process 4-hydroxyphenylpyruvate dioxygenase activity (GO:0003868), object 4-hydroxyphenylpyruvate dioxygenase (rat) (PR:P32755), action decreased
Downstream events: Increased, Plasma tyrosine

Part of:
- HPPD inhibition leading to corneal papillomas and carcinomas (in rat) (AOP 114, as molecular initiating event)

How it works:
This key event commonly operates through HPPD inhibitors.